MNXR164490: reaction in the MetaNetX namespace

Reaction: diphosphate + AMP + deoxypseudomonic acid B-[mAcpE] = ATP + a soluble [acyl-carrier protein] + deoxypseudomonate B
Mass and charge balanced.
Compounds:
- diphosphate (MNXM11; chebi:33019), HO7P2, charge -3, SMILES [H]OP(=O)([O-])OP(=O)([O-])[O-]
- AMP (MNXM728294; chebi:456215), C10H12N5O7P, charge -2, SMILES NC1=NC=NC2=C1N=CN2[C@@H]1O[C@H](COP(=O)([O-])[O-])[C@@H](O)[C@H]1O
- deoxypseudomonic acid B-[mAcpE] (MNXM743876; metacycM:Deoxypseudomonic-Acid-B-ACP), C40H67N3O16PS*2, charge -1, SMILES [*]N[C@@H](COP(=O)([O-])OCC(C)(C)[C@@H](O)C(=O)NCCC(=O)NCCSC(=O)CCCCCCCCOC(=O)/C=C(\C)C[C@@H]1OC[C@](O)(C/C=C/[C@@H](C)[C@H](C)O)[C@@H](O)[C@H]1O)C([*])=O
- ATP (MNXM3; chebi:30616), C10H12N5O13P3, charge -4, SMILES NC1=NC=NC2=C1N=CN2[C@@H]1O[C@H](COP(=O)([O-])OP(=O)([O-])OP(=O)([O-])[O-])[C@@H](O)[C@H]1O
- a soluble [acyl-carrier protein] (MNXM740695; metacycM:ACP), C14H25N3O8PS*2, charge -1, SMILES [*]N[C@@H](COP(=O)([O-])OCC(C)(C)[C@@H](O)C(=O)NCCC(=O)NCCS)C([*])=O
- deoxypseudomonate B (MNXM819124; metacycM:CPD-21464), C26H43O9, charge -1, SMILES C/C(=C\C(=O)OCCCCCCCCC(=O)[O-])C[C@@H]1OC[C@](O)(C/C=C/[C@@H](C)[C@H](C)O)[C@@H](O)[C@H]1O
EC numbers: 6.3.2.M13

The same reaction in each source database:
- MetaCyc RXN-19873: ATP + deoxypseudomonate B + a soluble [acyl-carrier protein] => AMP + diphosphate + deoxypseudomonic acid B-[mAcpE]
